Pathway figure: Design, architecture, and applications of large-area epidermal electronic system (L-EES)
Paper: Breathable, large-area epidermal electronic systems for recording electromyographic activity during operant conditioning of H-reflex. Young-Tae Kwon, et al. Biosens Bioelectron. ;165:112404-112404. PMC7484316, F1

Caption: A) Schematic illustration of multi-layers of L-EES, including the nanomembrane Au electrode, encapsulating polyimide (PI), elastomer, and a strain-limiting fabric. Inset shows the enlarged view of a stretchable single electrode design. B) Photo of a fabricated L-EES, gently placed on the skin (forearm). Inset captures the zoomed-in view of a portion of a single electrode in the array. C) Illustration showing the experimental setup to use the L-EES for recording EMG and H-reflex on the forearm. D) Diagram representing the two neuron, one synapse pathway composed of the Ia sensory afferent and the α-motoneuron. This pathway can also be influenced by descending signals from the brain. E) Representative EMG response following transcutaneous electrical stimulation of the median nerve. A stimulation artifact is evident at the same time as the stimulation, followed by the direct muscle response (M-wave) and then the H-reflex. F) Flow chart illustrating the pathway of the signals involved in the recording of the H-reflex (red boxes) and M-wave (blue boxes).
